A KEGG ortholog group

Name of this ortholog: plasminogen receptor (KT)
KEGG ortholog K29116
Symbol: PLGRKT

Genes in model organisms:
  Drosophila melanogaster (fruit fly): CG13404
